Antimony
Homo sapiens, Comparative Toxicogenomics Database, MeSH D000965

Antimony results in decreased expression of mRNA:
- A2M, ACP2, ACSL1, AKR1B1, ALDH6A1, ATP2B1, AZGP1, CFB, CLGN, CLPTM1, F5, FDFT1, FDPS, GHITM, HSD17B2, HSD17B7, IFRD1, ITIH3, LIPA, LSS, MAN1A2, MGAT2, MT1X, NDRG2, NFKBIA, NR0B2, OS9, PDIA4, PGC, PSPH, SCD, SEPHS2, SERPINB1, SERPINC1, SQLE, SRSF1, SRSF5, ST6GALNAC4, TARDBP, TNFSF10, TOB1, TSPAN7 (PMID 17547211)

Antimony results in increased expression of mRNA:
- ADM, CCNB2, CDKN1A, CDKN3, CKS2, DAZAP1, DCP1A, DUSP1, FOSL1, GCNT3, GLA, GTPBP6, H4C3, HMGA1, HMOX1, IER2, ING3, ITGB3BP, KLF6, MAFF, MCM2, PPIH, PTTG1, RBPMS, RFC2, RNASEH2A, SIK1, SNRPA, TNFAIP3, TUFT1, TXNRD1, TYMS, UBE2C, ZWINT (PMID 17547211)

Antimony results in increased expression of protein:
- HAVCR1, HSP90AA1, HSP90AB1, HSPA8, LAMP2, PTGS2 (PMID 38097005)

Antimony results in decreased expression of protein:
- LRRK2, MCOLN1, MEF2D, SOD1 (PMID 38097005)

Interactions in context:
- ABCC1 protein results in decreased susceptibility to Antimony (PMID 11560771)
- ABCC1 protein results in decreased susceptibility to Antimony analog (PMID 7954421)
- GCLC protein inhibits the reaction [ABCC1 protein results in decreased susceptibility to Antimony] (PMID 11560771)
- AQP9 protein results in increased uptake of and results in increased susceptibility to Antimony (PMID 15336539)
- BECN1 protein affects the reaction [[Antimony Potassium Tartrate results in increased abundance of Antimony] which results in decreased expression of FTH1 protein] (PMID 39954839)
- BECN1 protein affects the reaction [[Antimony Potassium Tartrate results in increased abundance of Antimony] which results in decreased expression of FTL protein] (PMID 39954839)
- [Antimony Potassium Tartrate results in increased abundance of Antimony] promotes the reaction [Cycloheximide results in decreased expression of FTH1 protein] (PMID 39954839)
- [Antimony Potassium Tartrate results in increased abundance of Antimony] which results in decreased expression of FTH1 mRNA (PMID 39954839)
- [Antimony Potassium Tartrate results in increased abundance of Antimony] which results in decreased expression of FTH1 protein (PMID 39954839)
- Chloroquine inhibits the reaction [[Antimony Potassium Tartrate results in increased abundance of Antimony] which results in decreased expression of FTH1 protein] (PMID 39954839)
- FTH1 protein inhibits the reaction [[Antimony Potassium Tartrate results in increased abundance of Antimony] which results in decreased expression of GPX4 protein] (PMID 39954839)
- NCOA4 protein affects the reaction [[Antimony Potassium Tartrate results in increased abundance of Antimony] which results in decreased expression of FTH1 protein] (PMID 39954839)
- [Antimony Potassium Tartrate results in increased abundance of Antimony] promotes the reaction [Cycloheximide results in decreased expression of FTL protein] (PMID 39954839)
- [Antimony Potassium Tartrate results in increased abundance of Antimony] which results in decreased expression of FTL mRNA (PMID 39954839)
- [Antimony Potassium Tartrate results in increased abundance of Antimony] which results in decreased expression of FTL protein (PMID 39954839)
- Chloroquine inhibits the reaction [[Antimony Potassium Tartrate results in increased abundance of Antimony] which results in decreased expression of FTL protein] (PMID 39954839)
- NCOA4 protein affects the reaction [[Antimony Potassium Tartrate results in increased abundance of Antimony] which results in decreased expression of FTL protein] (PMID 39954839)
- Acetylcysteine inhibits the reaction [Antimony results in decreased expression of GPX4 protein] (PMID 38097005)
- [Antimony Potassium Tartrate results in increased abundance of Antimony] which results in decreased expression of GPX4 protein (PMID 39954839)
- Antimony results in decreased expression of and results in increased localization of and results in increased degradation of GPX4 protein (PMID 38097005)
- Chloroquine inhibits the reaction [Antimony results in decreased expression of GPX4 protein] (PMID 38097005)
- Cyclophosphamide promotes the reaction [Antimony results in decreased expression of and results in increased degradation of GPX4 protein] (PMID 38097005)
- Deferoxamine inhibits the reaction [[Antimony Potassium Tartrate results in increased abundance of Antimony] which results in decreased expression of GPX4 protein] (PMID 39954839)
- ferrostatin-1 inhibits the reaction [[Antimony Potassium Tartrate results in increased abundance of Antimony] which results in decreased expression of GPX4 protein] (PMID 39954839)
- MCOLN1 protein inhibits the reaction [Antimony results in decreased expression of GPX4 protein] (PMID 38097005)
- MCOLN1 protein promotes the reaction [Antimony results in increased degradation of GPX4 protein] (PMID 38097005)
- Acetylcysteine inhibits the reaction [Antimony results in increased expression of HAVCR1 protein] (PMID 38097005)
- MCOLN1 protein inhibits the reaction [Antimony results in increased expression of HAVCR1 protein] (PMID 38097005)
- MCOLN1 protein inhibits the reaction [Antimony results in increased expression of HSP90AA1 protein] (PMID 38097005)
- MCOLN1 protein inhibits the reaction [Antimony results in increased expression of HSP90AB1 protein] (PMID 38097005)
- MCOLN1 protein inhibits the reaction [Antimony results in increased expression of HSPA8 protein] (PMID 38097005)
- MCOLN1 protein inhibits the reaction [Antimony results in increased expression of LAMP2 protein] (PMID 38097005)
- MCOLN1 protein inhibits the reaction [Antimony results in decreased expression of LRRK2 protein] (PMID 38097005)
- [Antimony Potassium Tartrate results in increased abundance of Antimony] which results in increased lipidation of MAP1LC3B protein (PMID 39954839)
- Chloroquine promotes the reaction [[Antimony Potassium Tartrate results in increased abundance of Antimony] which results in increased lipidation of MAP1LC3B protein] (PMID 39954839)
- MCOLN1 protein inhibits the reaction [Antimony results in decreased expression of MEF2D protein] (PMID 38097005)
- MCOLN1 protein inhibits the reaction [Antimony results in decreased expression of SOD1 protein] (PMID 38097005)
- MCOLN1 protein inhibits the reaction [Antimony results in increased expression of PTGS2 protein] (PMID 38097005)
- [Air Pollutants, Occupational results in increased abundance of Antimony] which results in increased expression of MIR196B mRNA (PMID 27506416)
- [Antimony Potassium Tartrate results in increased abundance of Antimony] which results in increased expression of NCOA4 protein (PMID 39954839)
- Antimony affects the localization of and results in increased sumoylation of PML protein (PMID 26049103)
- Acetylcysteine inhibits the reaction [Antimony results in increased expression of PTGS2 protein] (PMID 38097005)
- [Antimony Potassium Tartrate results in increased abundance of Antimony] which results in increased expression of PTGS2 protein (PMID 39954839)
- Deferoxamine inhibits the reaction [[Antimony Potassium Tartrate results in increased abundance of Antimony] which results in increased expression of PTGS2 protein] (PMID 39954839)
- ferrostatin-1 inhibits the reaction [[Antimony Potassium Tartrate results in increased abundance of Antimony] which results in increased expression of PTGS2 protein] (PMID 39954839)
- Acetylcysteine inhibits the reaction [Antimony results in decreased expression of SOD1 protein] (PMID 38097005)
- ferrostatin-1 inhibits the reaction [Antimony results in decreased expression of SOD1 protein] (PMID 38097005)

Effects on cell and tissue processes:
- [Antimony Potassium Tartrate results in increased abundance of Antimony] which results in increased apoptotic process, in PC12 Cells (PMID 39954839)
- Deferoxamine inhibits the reaction [[Antimony Potassium Tartrate results in increased abundance of Antimony] which results in increased apoptotic process], in PC12 Cells (PMID 39954839)
- ferrostatin-1 inhibits the reaction [[Antimony Potassium Tartrate results in increased abundance of Antimony] which results in increased apoptotic process], in PC12 Cells (PMID 39954839)
- [Antimony Potassium Tartrate results in increased abundance of Antimony] which affects cellular iron ion homeostasis, in PC12 Cells (PMID 39954839)
- [[Antimony Potassium Tartrate results in increased abundance of Antimony] which affects cellular iron ion homeostasis] which results in increased abundance of Iron, in PC12 Cells (PMID 39954839)
- BECN1 protein affects the reaction [[[Antimony Potassium Tartrate results in increased abundance of Antimony] which affects cellular iron ion homeostasis] which results in increased abundance of Iron], in PC12 Cells (PMID 39954839)
- Deferoxamine inhibits the reaction [[[Antimony Potassium Tartrate results in increased abundance of Antimony] which affects cellular iron ion homeostasis] which results in increased abundance of Iron], in PC12 Cells (PMID 39954839)
- ferrostatin-1 inhibits the reaction [[[Antimony Potassium Tartrate results in increased abundance of Antimony] which affects cellular iron ion homeostasis] which results in increased abundance of Iron], in PC12 Cells (PMID 39954839)
- FTH1 protein inhibits the reaction [[[Antimony Potassium Tartrate results in increased abundance of Antimony] which affects cellular iron ion homeostasis] which results in increased abundance of Iron], in PC12 Cells (PMID 39954839)
- [Antimony Potassium Tartrate results in increased abundance of Antimony] which results in decreased cellular metabolic process, in PC12 Cells (PMID 39954839)
- Deferoxamine inhibits the reaction [[Antimony Potassium Tartrate results in increased abundance of Antimony] which results in decreased cellular metabolic process], in PC12 Cells (PMID 39954839)
- ferrostatin-1 inhibits the reaction [[Antimony Potassium Tartrate results in increased abundance of Antimony] which results in decreased cellular metabolic process], in PC12 Cells (PMID 39954839)
- Antimony results in decreased cognition, in Brain (PMID 31666078)
- Antimony affects developmental process involved in reproduction, in Genitalia, Male (PMID 32653800)
- [Antimony Potassium Tartrate results in increased abundance of Antimony] which affects glutathione metabolic process, in PC12 Cells (PMID 39954839)
- [[Antimony Potassium Tartrate results in increased abundance of Antimony] which affects glutathione metabolic process] which results in decreased abundance of Glutathione, in PC12 Cells (PMID 39954839)
- ferrostatin-1 inhibits the reaction [[[Antimony Potassium Tartrate results in increased abundance of Antimony] which affects glutathione metabolic process] which results in decreased abundance of Glutathione], in PC12 Cells (PMID 39954839)
- Acetylcysteine inhibits the reaction [Antimony results in increased iron import into cell], in Kidney Cortex, Kidney Tubules, Proximal, Epithelial Cells, Cell Line (PMID 38097005)
- Antimony results in increased iron import into cell, in Kidney Cortex, Kidney Tubules, Proximal, Epithelial Cells, Cell Line (PMID 38097005)
- MCOLN1 protein inhibits the reaction [Antimony results in increased iron import into cell], in Kidney Cortex, Kidney Tubules, Proximal, Epithelial Cells, Cell Line (PMID 38097005)
- [Antimony Potassium Tartrate results in increased abundance of Antimony] which results in increased lipid oxidation, in PC12 Cells (PMID 39954839)
- [[Antimony Potassium Tartrate results in increased abundance of Antimony] which results in increased lipid oxidation] which results in increased abundance of Malondialdehyde, in PC12 Cells (PMID 39954839)
- Deferoxamine inhibits the reaction [[Antimony Potassium Tartrate results in increased abundance of Antimony] which results in increased lipid oxidation], in PC12 Cells (PMID 39954839)
- ferrostatin-1 inhibits the reaction [[Antimony Potassium Tartrate results in increased abundance of Antimony] which results in increased lipid oxidation], in PC12 Cells (PMID 39954839)
- ferrostatin-1 inhibits the reaction [[[Antimony Potassium Tartrate results in increased abundance of Antimony] which results in increased lipid oxidation] which results in increased abundance of Malondialdehyde], in PC12 Cells (PMID 39954839)
- FTH1 protein inhibits the reaction [[Antimony Potassium Tartrate results in increased abundance of Antimony] which results in increased lipid oxidation], in PC12 Cells (PMID 39954839)
- Acetylcysteine inhibits the reaction [Antimony results in increased negative regulation of glutathione biosynthetic process], in Kidney Cortex, Kidney Tubules, Proximal, Epithelial Cells, Cell Line (PMID 38097005)
- Antimony results in increased negative regulation of glutathione biosynthetic process, in Kidney Cortex, Kidney Tubules, Proximal, Epithelial Cells, Cell Line (PMID 38097005)
- ferrostatin-1 inhibits the reaction [Antimony results in increased negative regulation of glutathione biosynthetic process], in Kidney Cortex, Kidney Tubules, Proximal, Epithelial Cells, Cell Line (PMID 38097005)
- MCOLN1 protein inhibits the reaction [Antimony results in increased negative regulation of glutathione biosynthetic process], in Kidney Cortex, Kidney Tubules, Proximal, Epithelial Cells, Cell Line (PMID 38097005)
- Antimony results in increased positive regulation of chaperone-mediated autophagy, in Kidney Cortex, Kidney Tubules, Proximal, Epithelial Cells, Cell Line (PMID 38097005)
- MCOLN1 protein inhibits the reaction [Antimony results in increased positive regulation of chaperone-mediated autophagy], in Kidney Cortex, Kidney Tubules, Proximal, Epithelial Cells, Cell Line (PMID 38097005)
- Antimony results in increased positive regulation of ferroptosis, in Kidney Cortex, Kidney Tubules, Proximal, Epithelial Cells, Cell Line (PMID 38097005)
- ferrostatin-1 inhibits the reaction [Antimony results in increased positive regulation of ferroptosis], in Kidney Cortex, Kidney Tubules, Proximal, Epithelial Cells, Cell Line (PMID 38097005)
- MCOLN1 protein inhibits the reaction [Antimony results in increased positive regulation of ferroptosis], in Kidney Cortex, Kidney Tubules, Proximal, Epithelial Cells, Cell Line (PMID 38097005)
- Acetylcysteine inhibits the reaction [Antimony results in increased positive regulation of lipid catabolic process], in Kidney Cortex, Kidney Tubules, Proximal, Epithelial Cells, Cell Line (PMID 38097005)
- Antimony results in increased positive regulation of lipid catabolic process, in Kidney Cortex, Kidney Tubules, Proximal, Epithelial Cells, Cell Line (PMID 38097005)
- MCOLN1 protein inhibits the reaction [Antimony results in increased positive regulation of lipid catabolic process], in Kidney Cortex, Kidney Tubules, Proximal, Epithelial Cells, Cell Line (PMID 38097005)
- Acetylcysteine inhibits the reaction [Antimony results in increased positive regulation of reactive oxygen species biosynthetic process], in Kidney Cortex, Kidney Tubules, Proximal, Epithelial Cells, Cell Line (PMID 38097005)
- [Acetylcysteine inhibits the reaction [Antimony results in increased positive regulation of reactive oxygen species biosynthetic process]] which results in increased expression of MCOLN1 protein, in Kidney Cortex, Kidney Tubules, Proximal, Epithelial Cells, Cell Line (PMID 38097005)
- Antimony results in increased positive regulation of reactive oxygen species biosynthetic process, in Kidney Cortex, Kidney Tubules, Proximal, Epithelial Cells, Cell Line (PMID 38097005)
- [Antimony Potassium Tartrate results in increased abundance of Antimony] which affects regulation of mitochondrial membrane potential, in PC12 Cells, Mitochondria (PMID 39954839)
- Deferoxamine inhibits the reaction [[Antimony Potassium Tartrate results in increased abundance of Antimony] which affects regulation of mitochondrial membrane potential], in PC12 Cells, Mitochondria (PMID 39954839)
- ferrostatin-1 inhibits the reaction [[Antimony Potassium Tartrate results in increased abundance of Antimony] which affects regulation of mitochondrial membrane potential], in PC12 Cells, Mitochondria (PMID 39954839)
- Antimony results in increased response to oxidative stress, in Urine (PMID 33467519)
- [Antimony Potassium Tartrate results in increased abundance of Antimony] which results in decreased superoxide dismutase activity, in PC12 Cells (PMID 39954839)
- ferrostatin-1 inhibits the reaction [[Antimony Potassium Tartrate results in increased abundance of Antimony] which results in decreased superoxide dismutase activity], in PC12 Cells (PMID 39954839)
- Antimony results in decreased visual perception, in Eye (PMID 31666078)
